Curated chemical-gene interactions, Comparative Toxicogenomics Database
Organism: Homo sapiens

Interactions in context:
- PTGR1 protein results in increased metabolism of the compound (PMID 25619643)
- [PTGR1 protein results in increased metabolism of the compound] which results in increased abundance of 13,14-dihydro-15-ketoprostaglandin E1 (PMID 25619643)

Compound: 15-ketoprostaglandin E (MeSH C011008)
